Organism: Aspergillus terreus (strain NIH 2624 / FGSC A1156)

Sub-pathway: AMP from IMP
Step 1 of 2: Adenylosuccinate synthetase, gene ATEG_05239, UniProt Q0CM45, EC 6.3.4.4
  IMP + L-aspartate + GTP = N(6)-(1,2-dicarboxyethyl)-AMP + GDP + phosphate + 2 H(+) [RHEA:15753]
  Cofactors: Mg(2+)
  Location: Cytoplasm
  Evidence for the pathway: by sequence model

Pathway: AMP biosynthesis via de novo pathway (purine metabolism) in Aspergillus terreus (strain NIH 2624 / FGSC A1156).
